retinal dimer
Homo sapiens, Comparative Toxicogenomics Database, MeSH C525876

Effects on cell and tissue processes:
- retinal dimer results in increased positive regulation of reactive oxygen species biosynthetic process, in Retinal Pigment Epithelium, Cell Line (PMID 27751755)
